Ortholog: galacturan 1,4-alpha-galacturonidase
KEGG ortholog K01213
EC: 3.2.1.67

## Reactions catalysed
  Pectate + H2O <=> D-Galacturonate + Pectate (R01982)
  Digalacturonate + H2O <=> 2 D-Galacturonate (R07413)

## Pathways
  Pentose and glucuronate interconversions (map00040)
  Metabolic pathways (map01100)
  Microbial metabolism in diverse environments (map01120)

## Modules
  Pectin degradation (M00081)

## Functional classification
  Enzymes > 3. Hydrolases > 3.2  Glycosylases > 3.2.1  Glycosidases, i.e. enzymes that hydrolyse O- and S-glycosyl compounds > 3.2.1.67  galacturonan 1,4-alpha-galacturonidase

## Genes in model organisms
  Arabidopsis thaliana (thale cress): PGA4, AT3G07820, AT3G07830, AT3G07850, AT3G14040, AT4G18180, AT5G48140
  Oryza sativa japonica (Japanese rice): 4323970, 4328617, 4341242, 4341243, 4341514, 4341515, 4345285

## Cross-references
  GO: 0047911
  CAZy: GH28

## References
  Martens-Uzunova ES et al. A new group of exo-acting family 28 glycoside hydrolases of Aspergillus niger that are involved in pectin degradation. Biochem J 400:43-52 (2006) doi:10.1042/BJ20060703
